Organism: Homo sapiens
Type: enzyme
General function: Involved in oxidoreductase activity
Domains: Aldo_ket_red (PF00248)

Associated metabolites
L-Cysteine (PMID 15695431); L-Glutamic acid (PMID 17000861)

Pathways
2-Hydroxyglutric Aciduria (D And L Form) (SMP00136); 4-Hydroxybutyric Aciduria/Succinic Semialdehyde Dehydrogenase Deficiency (SMP00243); 5-oxoprolinase deficiency (SMP00500); 5-Oxoprolinuria (SMP00143); Beta-mercaptolactate-cysteine disulfiduria (SMP00499); Cysteine Metabolism (SMP00013); Cystinosis, ocular nonnephropathic (SMP00722); Gamma-glutamyl-transpeptidase deficiency (SMP00501); Gamma-Glutamyltransferase Deficiency (SMP00183); Glutamate Metabolism (SMP00072); Glutathione metabolism (map00480); Glutathione Synthetase Deficiency (SMP00337); Homocarnosinosis (SMP00385); Hyperinsulinism-Hyperammonemia Syndrome (SMP00339); Succinic semialdehyde dehydrogenase deficiency (SMP00567)

Gene Ontology
Function: catalytic activity; oxidoreductase activity
Process: metabolic process; oxidation reduction

References
PMID 14702039, PMID 15489334, PMID 16710414, PMID 19608861, PMID 7826375

Protein: Glutamate--cysteine ligase regulatory subunit (gene GCLM, UniProt P48507, HMDBP00513, locus 1p22.1); also called GCS light chain, Gamma-ECS regulatory subunit, Gamma-glutamylcysteine synthetase regulatory subunit, Glutamate--cysteine ligase modifier subunit